GQ1 (cpd03659) in ModelSEED biochemistry

formula C89H143N6O55R, charge -4, mass 2176.0; SMILES *C(=O)N[C@@H](CO[C@@H]1O[C@H](CO)[C@@H](O[C@@H]2O[C@H](CO)[C@H](O[C@@H]3O[C@H](CO)[C@H](O)[C@H](O[C@@H]4O[C@H](CO)[C@H](O)[C@H](O[C@]5(C(=O)[O-])C[C@H](O)[C@@H](NC(C)=O)[C@H]([C@H](O)[C@@H](CO)O[C@]6(C(=O)[O-])C[C@H](O)[C@@H](NC(C)=O)[C@H]([C@H](O)[C@H](O)CO)O6)O5)[C@H]4O)[C@H]3NC(C)=O)[C@H](O[C@]3(C(=O)[O-])C[C@H](O)[C@@H](NC(C)=O)[C@H]([C@H](O)[C@@H](CO)O[C@]4(C(=O)[O-])C[C@H](O)[C@@H](NC(C)=O)[C@H]([C@H](O)[C@H](O)CO)O4)O3)[C@H]2O)[C@H](O)[C@H]1O)[C@H](O)/C=C/CCCCCCCCCCCCC

Synonyms: Ganglioside GQ1b(4-); Ganglioside-GQ1b; IV3(Neu5Ac)2II3(Neu5Ac)2Gg4Cer; Neu5Ac-alpha2->8Neu5Ac-alpha2->3Gal-beta1->3GalNAc-beta1->4(Neu5Ac- alpha2->8Neu5Ac-alpha2->3)Gal-beta1->4Glc-beta1->1'Cer; Neu5Ac-alpha2->8Neu5Ac-alpha2->3Gal-beta1->3GalNAc-beta1->4(Neu5Ac- alpha2->8Neu5Ac-alpha2->3)LacCer; Neu5Ac-alpha2->8Neu5Ac-alpha2->3Gal-beta1->3GalNAc-beta1->4(Neu5Ac-alpha2->8Neu5Ac-alpha2->3)Gal-beta1->4Glc-beta1->1'Cer; Neu5Ac-alpha2->8Neu5Ac-alpha2->3Gal-beta1->3GalNAc-beta1->4(Neu5Ac-alpha2->8Neu5Ac-alpha2->3)LacCer; a ganglioside GQ1b

KEGG C06139; MetaCyc Ganglioside-GQ1b; ChEBI 78455

Formed in:
- CMP-N-acetylneuraminate + GT1a <=> CMP + H+ + GQ1 (rxn03463, EC 2.4.99.8)
- CMP-N-acetylneuraminate + GT1b <=> CMP + H+ + GQ1 (rxn03464, EC 2.4.99.-)
- Neu5Ac + GT1b <=> H2O + GQ1 (rxn03465, EC 3.2.1.18)
- GT1b + N-Acetyl-alpha-neuraminate <=> H2O + GQ1 (rxn15515, EC 3.2.1.18)
- GT1b + N-Acetyl-beta-neuraminate <=> H2O + GQ1 (rxn15516, EC 3.2.1.18)